glutathione-glutaredoxin redox reactions

Organism: Saccharomyces cerevisiae S288C
Source: YeastPathways SGD 22.5

Reactions in order:
1. glutathione + RX => a glutathione-S-conjugate + HX (EC 2.5.1.18; GSHTRAN-RXN)
   enzyme: glutathione transferase, encoded by GTT2 (YLL060C), GTT1 (YIR038C); evidence: experimental, PMID 9792709
   enzyme: Glutathione Transferase Omega-like, encoded by GTO1 (YGR154C)
   enzyme: GlutaThione Transferase, encoded by GTT3 (YEL017W)
   follows step 3
2. hydrogen peroxide + 2 glutathione => glutathione disulfide + 2 H2O (EC 1.11.1.9; GLUTATHIONE-PEROXIDASE-RXN)
   enzyme: glutathione peroxidase, encoded by GPX2 (YBR244W), URE2 (YNL229C), GTT1 (YIR038C)
   enzyme: Glutathione peroxidase, encoded by GPX1 (YKL026C)
   follows step 3
3. glutathione disulfide + NADPH + H+ => 2 glutathione + NADP+ (EC 1.8.1.7; GLUTATHIONE-REDUCT-NADPH-RXN)
   enzyme: glutathione oxidoreductase, encoded by GLR1 (YPL091W)
   enzyme: glutathione-disulfide reductase, encoded by GRX6 (YDL010W), GRX7 (YBR014C), GRX8 (YLR364W)
   follows step 4
4. 2 glutathione + an oxidized glutaredoxin => glutathione disulfide + a reduced glutaredoxin (EC 1.8.4; PRODISULFREDUCT-A-RXN; spontaneous)
   part of the overall reaction 2 glutathione + a protein with a disulfide bond => glutathione disulfide + a protein with reduced L-cysteine residues
   enzyme: monothiol glutaredoxin, encoded by GRX3 (YDR098C), GRX5 (YPL059W)
   enzyme: protein-disulfide reductase (glutathione), encoded by GRX1 (YCL035C)
   follows step 1

Genes (17): GTT2, GTT1, GTO1, GTT3, GPX2, URE2, GPX1, GLR1, GRX6, GRX7, GRX8, GRX3, GRX5, GRX1, HYR1, GRX2, GRX4

Identifier: GLUT-REDOX2-PWY
Synonyms: gluthio-ox
Pathway class: Generation of Precursor Metabolites and Energy; Reductant Biosynthesis
Evidence: experimental
References: PMID 11169096, 9792709, 11445588, 10480913

Summary:
The tripeptide glutathione (GSH: L-γ-glutamyl-L-cysteinylglycine) is a prevalent intracellular thiol that is able to act as a cellular redox buffer due to its low redox potential (as reviewed in [PMID 12702279]). GSH is involved in many biological processes including: protein and DNA synthesis; amino acid transport; enzyme regulation; protection of cells against reactive oxygen compounds and free radicals, xenobiotics and heavy metals (as reviewed in [PMID 12702279]). GSH can also be used as a source of sulfur and cysteine in [PMID 1674526, 10514563].

Reactive oxygen species (ROS) such as hydrogen peroxide and alkylperoxides produced by various metabolic processes can cause irreversible oxidative damage to the cell if they are not rapidly detoxified by antioxidant defenses. The redox-active sulphydryl group of GSH can protect cells from ROS by directly scavenging free radicals and acting as a cofactor for antioxidant enzymes such as glutathione peroxidases (Gpx1p, Gpx2p and Gpx3p) [PMID 10480913, 11445588, 15337745]. Glutathione oxidized in this manner forms glutathione disulphide (GSSG), which is recycled back to GSH by the enzyme glutathione reductase (Glr1p) [PMID 8843443]. Some glutathione peroxidases such as Gpx2p, however, may be re-reduced by the thioredoxin system rather than the glutathione-glutaredoxin system [PMID 16251189].

GSH also protects the cell from xenobiotics and heavy metals through the formation of GSH S-conjugates and their subsequent export in the vacuole or directly out of the cell [PMID 8990158, 8626454]. Some xenobiotics can react spontaneously with the thiol moiety of GSH to form GSH S-conjugates, while others react through GSH S-transferases (GST). Two GSTs (Gtt1p and Gtt2p) were identified in yeast and shown to have GST activity with 1-chloro-2,4-dintrobenzene [PMID 9792709]. In yeast the GSH conjugates are transported to the vacuole by the GS-X pump Ycf1p [PMID 8990158, 8626454, 10220408, 12755704] or directly out of the cell by other GS-X pumps [PMID 10220408].
